Reaction: NDP-glucose:3-phospho-D-glycerate 2-alpha-D-glucosyltransferase
KEGG reaction R09663

## Equation
NDP-glucose + 3-Phospho-D-glycerate <=> NDP + 2-O-(alpha-D-Glucopyranosyl)-3-phospho-D-glycerate

## Compounds
- 3-Phospho-D-glycerate (C00197, C3H7O7P)
- NDP (C00454, C5H11O10P2R)
- NDP-glucose (C15541, C11H21O15P2R)
- 2-O-(alpha-D-Glucopyranosyl)-3-phospho-D-glycerate (C19791, C9H17O12P)

## Substrate-product pairs
- NDP / NDP-glucose (RC00005)
- 3-Phospho-D-glycerate / 2-O-(alpha-D-Glucopyranosyl)-3-phospho-D-glycerate (RC00397)

## Enzymes
- glucosyl-3-phosphoglycerate synthase (EC 2.4.1.266)

## Cross-references
- RHEA: 47247
